Organism: Pseudomonas paraeruginosa (strain DSM 24068 / PA7) (Pseudomonas aeruginosa (strain PA7))

Member: Bifunctional polymyxin resistance protein ArnA, gene arnA (PSPA7_1591), UniProt A6V1P0, EC 2.1.2.13, 1.1.1.305
  UDP-alpha-D-glucuronate + NAD(+) = UDP-beta-L-threo-pentopyranos-4-ulose + CO2 + NADH [RHEA:24702]
  UDP-4-amino-4-deoxy-beta-L-arabinose + (6R)-10-formyltetrahydrofolate = UDP-4-deoxy-4-formamido-beta-L-arabinose + (6S)-5,6,7,8-tetrahydrofolate + H(+) [RHEA:24706]
  Function: Bifunctional enzyme that catalyzes the oxidative decarboxylation of UDP-glucuronic acid (UDP-GlcUA) to UDP-4-keto-arabinose (UDP-Ara4O) and the addition of a formyl group to UDP-4-amino-4-deoxy-L-arabinose (UDP-L-Ara4N) to form UDP-L-4-formamido-arabinose (UDP-L-Ara4FN). The modified arabinose is attached to lipid A and is required for resistance to polymyxin and cationic antimicrobial peptides.
  Evidence for the pathway: by sequence model
Member: UDP-4-amino-4-deoxy-L-arabinose--oxoglutarate aminotransferase, gene arnB (PSPA7_1593), UniProt A6V1P2, EC 2.6.1.87
  UDP-4-amino-4-deoxy-beta-L-arabinose + 2-oxoglutarate = UDP-beta-L-threo-pentopyranos-4-ulose + L-glutamate [RHEA:24710]
  Cofactors: pyridoxal 5'-phosphate
  Function: Catalyzes the conversion of UDP-4-keto-arabinose (UDP-Ara4O) to UDP-4-amino-4-deoxy-L-arabinose (UDP-L-Ara4N). The modified arabinose is attached to lipid A and is required for resistance to polymyxin and cationic antimicrobial peptides.
  Evidence for the pathway: by sequence model
Member: Undecaprenyl-phosphate 4-deoxy-4-formamido-L-arabinose transferase, gene arnC (PSPA7_1592), UniProt A6V1P1, EC 2.4.2.53
  UDP-4-deoxy-4-formamido-beta-L-arabinose + di-trans,octa-cis-undecaprenyl phosphate = 4-deoxy-4-formamido-alpha-L-arabinopyranosyl di-trans,octa-cis-undecaprenyl phosphate + UDP [RHEA:27722]
  Location: Cell inner membrane; Multi-pass membrane protein
  Evidence for the pathway: by sequence model
Member: Probable 4-deoxy-4-formamido-L-arabinose-phosphoundecaprenol deformylase ArnD, gene arnD (PSPA7_1590), UniProt A6V1N9, EC 3.5.1.n3
  4-deoxy-4-formamido-alpha-L-arabinopyranosyl di-trans,octa-cis-undecaprenyl phosphate + H2O = 4-amino-4-deoxy-alpha-L-arabinopyranosyl di-trans,octa-cis-undecaprenyl phosphate + formate [RHEA:27734]
  Function: Catalyzes the deformylation of 4-deoxy-4-formamido-L-arabinose-phosphoundecaprenol to 4-amino-4-deoxy-L-arabinose-phosphoundecaprenol. The modified arabinose is attached to lipid A and is required for resistance to polymyxin and cationic antimicrobial peptides.
  Evidence for the pathway: by sequence model
Member: Probable 4-amino-4-deoxy-L-arabinose-phosphoundecaprenol flippase subunit ArnE, gene arnE (PSPA7_1588), UniProt A6V1N7
  Location: Cell inner membrane; Multi-pass membrane protein
  Function: Translocates 4-amino-4-deoxy-L-arabinose-phosphoundecaprenol (alpha-L-Ara4N-phosphoundecaprenol) from the cytoplasmic to the periplasmic side of the inner membrane.
  Evidence for the pathway: by sequence model
Member: Probable 4-amino-4-deoxy-L-arabinose-phosphoundecaprenol flippase subunit ArnF, gene arnF (PSPA7_1587), UniProt A6V1N6
  Location: Cell inner membrane; Multi-pass membrane protein
  Function: Translocates 4-amino-4-deoxy-L-arabinose-phosphoundecaprenol (alpha-L-Ara4N-phosphoundecaprenol) from the cytoplasmic to the periplasmic side of the inner membrane.
  Evidence for the pathway: by sequence model
Member: 2-dehydro-3-deoxyphosphooctonate aldolase, gene kdsA (PSPA7_1503), UniProt A6V1F2, EC 2.5.1.55
  D-arabinose 5-phosphate + phosphoenolpyruvate + H2O = 3-deoxy-alpha-D-manno-2-octulosonate-8-phosphate + phosphate [RHEA:14053]
  Location: Cytoplasm
  Evidence for the pathway: by sequence model
Member: 3-deoxy-manno-octulosonate cytidylyltransferase, gene kdsB (PSPA7_2182), UniProt A6V3B9, EC 2.7.7.38
  3-deoxy-alpha-D-manno-oct-2-ulosonate + CTP = CMP-3-deoxy-beta-D-manno-octulosonate + diphosphate [RHEA:23448]
  Location: Cytoplasm
  Function: Activates KDO (a required 8-carbon sugar) for incorporation into bacterial lipopolysaccharide in Gram-negative bacteria.
  Evidence for the pathway: by sequence model

Pathway: lipopolysaccharide biosynthesis (bacterial outer membrane biogenesis) in Pseudomonas paraeruginosa (strain DSM 24068 / PA7) (Pseudomonas aeruginosa (strain PA7)).
